Organism: Mus musculus
Source: CORUM 5.0

Subunits:
- Bmal1
- Clock
- Cry1

Complex: Arntl-Clock-Cry1 complex